Candidate Homo sapiens genes, from OCR of the figure and alias matching: IGFBP3, IGF1R, IGF1, IRS1

Caption: Mechanisms mediated through IGF-1/IGF-1R. The activation of IGF-1R takes place following the bondage of IGF-1 (or IGF-2) to the extracellular part of the receptor. IGF-1 plasma levels, and thus IGF-1R activation, are reduced by the IGFBPs. However, IGFBP-3 can act as an enhancer of the IGF-1 activity when it is bonded to the receptor and not directly to IGF-1. Following its activation, IGF-1R induces the phosphorylation of IRS-1,2 molecules, which they further activate the PI3K-Akt pathway. Consequently, there is induction of cell survival, cell cycle progression, cell proliferation and VEGF transcription. At the same time, apoptosis is inhibited and the cell gains resistance against cancer therapies. Even when IRS-1,2 molecules are silenced, the activation of IGF-1R leads to increased cell proliferation through the activation of Shc-ERK pathway. IRS-1, insulin receptor substrate 1; IGFBPs, insulin-like growth factor binding proteins; ERK, extracellular signal-regulated kinase; VEGF, vascular endothelial growth factor.
Paper: Role of anabolic agents in colorectal carcinogenesis: Myths and realities. Theodore Krasanakis, et al. Oncol Rep. 2019 Dec;42(6):2228-2244. PMC6826302, F2
Pathway figure: Mechanisms mediated through IGF-1/IGF-1R
